Benzodiazepines
Rattus norvegicus, Comparative Toxicogenomics Database, MeSH D001569

Interactions in context:
- GABRE protein results in decreased susceptibility to Benzodiazepines (PMID 11691872)

Effects on cell and tissue processes:
- [Benzodiazepines co-treated with Angiotensin-Converting Enzyme Inhibitors] inhibits the reaction [Cocaine results in increased regulation of blood pressure], in Blood Vessels (PMID 1646895)
